Organism: Vibrio vulnificus CMCP6
Source: RegPrecise 3
Regulator type: Transcription factor
Regulation mode: repressor (activator)
Size: 9 genes in 7 operons
Method: comparative genomics reconstruction; positions are relative to the first gene's start codon

Regulated operons:
Operon fabA
  Sites: AACTGGTTTGTCTAGTA at -86 (score 4.2); TACTGATCGGAGTTGTT at -71 (score 3.4)
  fabA (VV1_2629): 3-hydroxydecanoyl-[acyl-carrier-protein] dehydratase (EC 4.2.1.60)
Operon fadI-fadJ
  Site: ATCAGGTCAGACCTCTT at -34 (score 5.7)
  fadI (VV1_1975): 3-ketoacyl-CoA thiolase (EC 2.3.1.16)
  fadJ (VV1_1976): Enoyl-CoA hydratase (EC 4.2.1.17)
Operon fadL
  Site: CAATGGTCGGATTTGTA at -108 (score 3.3)
  fadL (VV1_1972): Long-chain fatty acid transport protein
Operon fadH
  Site: CTCTGGTCTGACCACGA at -38 (score 4.5)
  fadH (VV1_3132): 2,4-dienoyl-CoA reductase [NADPH] (EC 1.3.1.34)
Operon fadE2
  Sites: CTCTACTCAGATCACTT at -138 (score 3.8); AACTGGTTTGACCTCTT at -68 (score 5.5)
  fadE2 (VV1_1896): Acyl-CoA dehydrogenase, short-chain specific (EC 1.3.99.2)
Operon plsB
  Site: AAAAGGTTTGACCAGTT at -131 (score 4.6)
  plsB (VV1_1165): Glycerol-3-phosphate acyltransferase (EC 2.3.1.15)
Operon fadB-fadA
  Site: AACTGGTCTAACCAGAA at -109 (score 5.1)
  fadB (VV1_0981): Enoyl-CoA hydratase (EC 4.2.1.17)
  fadA (VV1_0982): 3-ketoacyl-CoA thiolase (EC 2.3.1.16)

Regulon: FadR regulon
Biological process: Fatty acid degradation
Effector: Palmitoyl-CoA; Oleoyl-CoA
Regulator family: GntR/Others
Regulator locus tag: VV1_2233
Regulog: FadR - Vibrionales
